Curated chemical-gene interactions, Comparative Toxicogenomics Database
Organism: Homo sapiens

Interactions in context:
- the compound promotes the reaction [Tetrachlorodibenzodioxin results in increased activity of AHR protein] (PMID 25684042)

Compound: mesosulfuron-methyl (MeSH C521745)
